MNXR141224: 6-acetyl-D-glucose acetylhydrolase

Reaction: D-glucose (MNXM1364061) + H(+) (MNXM1) + acetate (MNXM26) = 6-O-acetyl-beta-D-glucose (MNXM722855) + H2O (WATER)
Mass and charge balanced.
Compounds:
- D-glucose (MNXM1364061; chebi:4167), C6H12O6, charge 0, SMILES OC[C@H]1OC(O)[C@H](O)[C@@H](O)[C@@H]1O
- H(+) (MNXM1; mnx:PROTON), H, charge 1, SMILES [H+]
- acetate (MNXM26; chebi:30089), C2H3O2, charge -1, SMILES CC(=O)[O-]
- 6-O-acetyl-beta-D-glucose (MNXM722855; chebi:62111), C8H14O7, charge 0, SMILES CC(=O)OC[C@H]1O[C@@H](O)[C@H](O)[C@@H](O)[C@@H]1O
- H2O (WATER; mnx:WATER), H2O, charge 0, SMILES [H]O[H]
EC numbers: 3.1.1.33 (6-acetylglucose deacetylase)

The same reaction in each source database:
- KEGG R00327 (6-acetyl-D-glucose acetylhydrolase): 6-Acetyl-D-glucose + H2O <=> D-Glucose + Acetate
- MetaCyc 6-ACETYLGLUCOSE-DEACETYLASE-RXN: 6-acetyl-D-glucose + H2O => acetate + D-glucopyranose + H+
- Rhea 18485: 6-acetyl-D-glucose + H2O = D-glucose + acetate + H(+)
- ModelSEED rxn00235 (6-Acetyl-D-glucose acetylhydrolase; R00327): H2O + 6-Acetyl-D-glucose = D-Glucose + Acetate + H+
